MNXR120249: beta-ketoacyl-[acyl-carrier-protein] synthase II

Reaction: CO2 (MNXM13) + an (11Z)-3-oxo-icos-11-enoyl-[acp] (MNXM148050) + a soluble [acyl-carrier protein] (MNXM740695) = H(+) (MNXM1) + O-(S-(9Z)-octadecenoylpantetheine-4'-phosphoryl)-L-serine residue (MNXM728702) + a malonyl-[acp] (MNXM731939)
Mass and charge balanced.
Compounds:
- CO2 (MNXM13; chebi:16526), CO2, charge 0, SMILES O=C=O
- an (11Z)-3-oxo-icos-11-enoyl-[acp] (MNXM148050; metacycM:11Z-3-oxo-icos-11-enoyl-ACPs), C34H59N3O10PS*2, charge -1, SMILES [*]N[C@@H](COP(=O)([O-])OCC(C)(C)[C@@H](O)C(=O)NCCC(=O)NCCSC(=O)CC(=O)CCCCCCC/C=C\CCCCCCCC)C([*])=O
- a soluble [acyl-carrier protein] (MNXM740695; metacycM:ACP), C14H25N3O8PS*2, charge -1, SMILES [*]N[C@@H](COP(=O)([O-])OCC(C)(C)[C@@H](O)C(=O)NCCC(=O)NCCS)C([*])=O
- H(+) (MNXM1; mnx:PROTON), H, charge 1, SMILES [H+]
- O-(S-(9Z)-octadecenoylpantetheine-4'-phosphoryl)-L-serine residue (MNXM728702; chebi:78783), C32H57N3O9PS*2, charge -1, SMILES [*]N[C@@H](COP(=O)([O-])OCC(C)(C)[C@@H](O)C(=O)NCCC(=O)NCCSC(=O)CCCCCCC/C=C\CCCCCCCC)C([*])=O
- a malonyl-[acp] (MNXM731939; metacycM:MALONYL-ACP), C17H26N3O11PS*2, charge -2, SMILES [*]N[C@@H](COP(=O)([O-])OCC(C)(C)[C@@H](O)C(=O)NCCC(=O)NCCSC(=O)CC(=O)[O-])C([*])=O
EC numbers: 2.3.1.179 (beta-ketoacyl-[acyl-carrier-protein] synthase II); 2.3.1.41 (beta-ketoacyl-[acyl-carrier-protein] synthase I)

The same reaction in each source database:
- MetaCyc RXN-16629: an oleoyl-[acp] + a malonyl-[acp] + H+ => an (11Z)-3-oxo-icos-11-enoyl-[acp] + a soluble [acyl-carrier protein] + CO2
